MNXR204241: reaction in the MetaNetX namespace

Reaction: beta-D-arabinopyranose (MNXM1369504) [side 1] = beta-D-arabinopyranose (MNXM1369504) [side 2]
Mass and charge balanced. Transport between compartments.
Compounds:
- beta-D-arabinopyranose (MNXM1369504; chebi:46996), C5H10O5, charge 0, SMILES O[C@H]1[C@H](O)[C@H](O)OC[C@H]1O

The same reaction in each source database:
- VMH ARAB_Dtex: D-Arabinose [extracellular] => D-Arabinose [periplasm]
- VMH ARABt: D-Arabinose [extracellular] => D-Arabinose [cytosol]
